Salb-GEM: Valine, leucine and isoleucine biosynthesis
Organism: Streptomyces albus J1074
5 reactions and 2 genes.
The model file names no subsystems; reactions are grouped by the subsystem or pathway that their identifiers have in BiGG, VMH, KEGG or MetaCyc, so a group may be only a fragment of its pathway.

1. (R)-2,3-Dihydroxy-3-methylbutanoate:NADP+ oxidoreductase (isomerizing) (KARI_23dhmb), EC 1.1.1.86
   (R)-2,3-Dihydroxy-3-methylbutanoate + NADP+ <-> 3-Hydroxy-3-methyl-2-oxobutanoic acid + H+ + NADPH  (cytoplasm)
   Genes: XNR_1319
   Note: Included by getModelFromHomology

2. (S)-2-Acetolactate methylmutase (KARI_3hmoa), EC 5.4.99.3
   (S)-2-Acetolactate <-> 3-Hydroxy-3-methyl-2-oxobutanoic acid  (cytoplasm)
   Genes: XNR_1319
   Note: Included by getModelFromHomology

3. (R)-2,3-Dihydroxy-3-methylpentanoate:NADP+ oxidoreductase (isomerizing) (KARI_23dhmp), EC 1.1.1.86
   (R)-2,3-Dihydroxy-3-methylpentanoate + NADP+ <-> (R)-3-Hydroxy-3-methyl-2-oxopentanoate + H+ + NADPH  (cytoplasm)
   Genes: XNR_1319
   Note: Included by getModelFromHomology

4. (S)-2-Aceto-2-hydroxybutanoate:NADP+ oxidoreductase (isomerizing) (KARI), EC 5.4.99.3
   (S)-2-Aceto-2-hydroxybutanoate <-> (R)-3-Hydroxy-3-methyl-2-oxopentanoate  (cytoplasm)
   Genes: XNR_1319
   Note: Included by getModelFromHomology

5. (S)-2-Aceto-2-hydroxybutanoate pyruvate-lyase (carboxylating) (ACAS_2ahbut), EC 2.2.1.6
   2-Oxobutanoate + 2-(alpha-Hydroxyethyl)thiamine diphosphate <-> (S)-2-Aceto-2-hydroxybutanoate + Thiamine diphosphate  (cytoplasm)
   Genes: XNR_0356
   Note: Additional reactions based on new genes from KEGG

Genes: XNR_1319, XNR_0356